Tiletamine (INN)
KEGG drug D08596

Properties:
  Formula: C12H17NOS
  Exact mass: 223.1031
  Mol weight: 223.34

Efficacy:
  Anticonvulsant, Anesthetic

Pathways of the targets:
  Neuroactive ligand-receptor interaction (hsa04080)
  Glutamatergic synapse (hsa04724)

Interactions:
  Drug interaction

Class:
  Neuropsychiatric agent
  DG01498  NMDA receptor antagonist

Classification:
  Drug groups > Neuropsychiatric agent > DG01498  NMDA receptor antagonist > DG01380  Tiletamine
  Target-based classification of drugs > Ion channels > Ligand-gated ion channels > Glutamate (ionotropic), NMDA > GRIN (NMDAR)

Comment:
  Phencyclidine derivative
  Chemical structure group: DG01380

Cross-references:
  CAS: 14176-49-9
  PubChem: 96025280
  LigandBox: D08596
  NIKKAJI: J8.486G
